Communication between the gastrointestinal tract and cerebral lymphatic system is mediated directly and indirectly by immune, neural and endocrine pathways
Connecting the Dots: The Cerebral Lymphatic System as a Bridge Between the Central Nervous System and Peripheral System in Health and Disease. Hongxiang Zhao, et al. Aging Dis. 2024 Feb 1;15(1). PMC10796102, F5

Communication between the gastrointestinal tract and cerebral lymphatic system is mediated directly and indirectly by immune, neural and endocrine pathways. (A) Changes in the gut microbiota occur when inflammatory damage occurs in the gut. Pathogenic microorganisms and their products, inflammatory factors, pathogen-associated molecular patterns (MAMPs, PAMPs), TLRs, and TREMs-positive activated macrophages may reach the brain through blood circulation and lymphatic circulation, which in turn affect the function of cerebral lymphatic system. (B) Some neurotransmitters (e.g., serotonin) also act on astrocytes and lead to activation of related pathways, which in turn affects the function of cerebral lymphatic system. (C) The gut microbiota can regulate hormones related to the hypothalamic-pituitary-adrenal axis, which in turn affects the function of cerebral lymphatic system

Automatic matches of the figure's words to Homo sapiens gene names (unchecked): CORT, AQP4, NLRP3, TREM2
